Text mining of the figure suggests these Homo sapiens genes: NGF, GRB2, IRS1, FOXL2

Caption: Signaling pathways of TRKA activation by NGF. The NGF-dependent activation pathway of TRKA is involved in cellular proliferation, survival, differentiation and angiogenesis in EOC.
Paper: Role of nerve growth factor and its TRKA receptor in normal ovarian and epithelial ovarian cancer angiogenesis. Carolina Vera, et al. J Ovarian Res. 2014;7:82. PMC4245781, Figure 1
Pathway figure: Signaling pathways of TRKA activation by NGF
